Biosynthesis of tubercidin in Streptomyces tubercidicus

Organism: Streptomyces tubercidicus (NCBI taxon 47759)
Biosynthetic class: other
Locus: MG706975.1, positions 4367-12776
Annotation: completeness unknown, quality questionable.

Compounds
- tubercidin: C11H14N4O4, 266.1015 Da; SMILES C1=CN(C2=NC=NC(=C21)N)[C@H]3[C@@H]([C@@H]([C@H](O3)CO)O)O; bioactivity: antiprotozoal, cytotoxic; database ids pubchem:6245

Genes, in cluster order
- orf-1 (AVW83008.1): (2Fe-2S)-binding protein. predicted role: biosynthetic, additional; domains Fer2_BFD
- tubA (AVW83009.1): 6-Pyruvoyltetrahydropterin synthase. predicted role: biosynthetic; domains ToyB
- tubB (AVW83010.1): Radical SAM family protein
- tubC (AVW83011.1): GTP cyclohydrolase I
- tubD (AVW83012.1): Guanosine monophosphate reductase
- tubE (AVW83013.1): Phosphoribosylpyrophospate transferase
- tubF (AVW83014.1): UbiD family decarboxylase
- tubG (AVW83015.1): Nudix hydrolase
- tubH (AVW83016.1): Carbohydrate kinase family protein. predicted role: biosynthetic, additional
- tubI (AVW83017.1): MFS transporter. predicted role: transport
- orf1 (AVW83018.1): hypothetical protein

References: PMID 30153835